Isopentenyl diphosphate biosynthesis via DXP pathway in Francisella philomiragia subsp. philomiragia (strain ATCC 25017 / CCUG 19701 / FSC 153 / O#319-036)

Class: Isoprenoid biosynthesis

Sub-pathway: isopentenyl diphosphate from 1-deoxy-D-xylulose 5-phosphate
Step 3 of 6: 4-diphosphocytidyl-2-C-methyl-D-erythritol kinase, gene ispE (Fphi_0678), UniProt B0TVZ0, EC 2.7.1.148
  4-CDP-2-C-methyl-D-erythritol + ATP = 4-CDP-2-C-methyl-D-erythritol 2-phosphate + ADP + H(+) [RHEA:18437]
  Function: Catalyzes the phosphorylation of the position 2 hydroxy group of 4-diphosphocytidyl-2C-methyl-D-erythritol.
  Evidence for the pathway: by sequence model
Step 4 of 6: 2-C-methyl-D-erythritol 2,4-cyclodiphosphate synthase, gene ispF (Fphi_1496), UniProt B0TYX5, EC 4.6.1.12
  4-CDP-2-C-methyl-D-erythritol 2-phosphate = 2-C-methyl-D-erythritol 2,4-cyclic diphosphate + CMP [RHEA:23864]
  Cofactors: a divalent metal cation
  Evidence for the pathway: by sequence model
Step 6 of 6: 4-hydroxy-3-methylbut-2-enyl diphosphate reductase, gene ispH (Fphi_0475), UniProt B0U064, EC 1.17.7.4
  isopentenyl diphosphate + 2 oxidized [2Fe-2S]-[ferredoxin] + H2O = (2E)-4-hydroxy-3-methylbut-2-enyl diphosphate + 2 reduced [2Fe-2S]-[ferredoxin] + 2 H(+) [RHEA:24488]
  dimethylallyl diphosphate + 2 oxidized [2Fe-2S]-[ferredoxin] + H2O = (2E)-4-hydroxy-3-methylbut-2-enyl diphosphate + 2 reduced [2Fe-2S]-[ferredoxin] + 2 H(+) [RHEA:24825]
  Cofactors: [4Fe-4S] cluster
  Evidence for the pathway: by sequence model
